L-tryptophan(in) = L-tryptophan(out)
Rhea reaction RHEA:70947

Left side:
- L-tryptophan [L-tryptophan zwitterion] (inside): CHEBI:57912; formula C11H12N2O2, charge 0; SMILES [NH3+][C@@H](Cc1c[nH]c2ccccc12)C(=O)[O-]
Right side:
- L-tryptophan [L-tryptophan zwitterion] (outside): CHEBI:57912; formula C11H12N2O2, charge 0; SMILES [NH3+][C@@H](Cc1c[nH]c2ccccc12)C(=O)[O-]
Reaction SMILES (left to right): [NH3+][C@@H](CC1=CNC2=C1C=CC=C2)C(=O)[O-]>>[NH3+][C@@H](CC1=CNC2=C1C=CC=C2)C(=O)[O-]
Status: approved, transport across a membrane, chemically balanced.
Cross-references: Reactome R-HSA-352158.3; Reactome R-HSA-352191.4; Reactome R-HSA-352232.6; Reactome R-HSA-8870352.5; MetaCyc RXN66-449

Enzymes curated in Swiss-Prot (14 proteins, 8 organisms):
- Homo sapiens (Human): SLC36A4, Neutral amino acid uniporter 4 (Q6YBV0; experimental; PMID:21097500); SLC16A10, Monocarboxylate transporter 10 (Q8TF71; physiological direction left-to-right and right-to-left; experimental; PMID:11827462, PMID:28754537); SLCO3A1, Solute carrier organic anion transporter family member 3A1 (Q9UIG8; experimental; PMID:39206635)
- Mus musculus (Mouse): Slc16a10, Monocarboxylate transporter 10 (Q3U9N9; physiological direction left-to-right and right-to-left; experimental; PMID:16245314); Slc36a4, Neutral amino acid uniporter 4 (Q8CH36; by similarity); Slco3a1, Solute carrier organic anion transporter family member 3A1 (Q8R3L5; by similarity); Slc7a8, Large neutral amino acids transporter small subunit 2 (Q9QXW9; by similarity)
- Rattus norvegicus (Rat): Slc16a10, Monocarboxylate transporter 10 (Q91Y77; physiological direction left-to-right and right-to-left; experimental; PMID:11278508); Slco3a1, Solute carrier organic anion transporter family member 3A1 (Q99N02; by similarity)
- Bos taurus (Bovine): SLCO3A1, Solute carrier organic anion transporter family member 3A1 (Q8HYW2; by similarity)
- Danio rerio (Zebrafish) (Brachydanio rerio): slc16a10, Monocarboxylate transporter 10 (A1L1W9; physiological direction left-to-right and right-to-left; by similarity)
- Escherichia coli (strain K12): yddG, Aromatic amino acid exporter YddG (P46136; curator inference; PMID:17784858)
- Pongo abelii (Sumatran orangutan) (Pongo pygmaeus abelii): SLC7A8, Large neutral amino acids transporter small subunit 2 (Q5RAE3; by similarity)
- Xenopus laevis (African clawed frog): slc36a4, Neutral amino acid uniporter 4 (Q4KL91; by similarity)

Literature: PMID:17784858
